Reaction: 2 S-adenosyl-L-homocysteine + 7,8-dihydromethanopterin = 2 S-adenosyl-L-methionine + demethylated 7,8-dihydromethanopterin
Not balanced or not checked.
Compounds:
- S-adenosyl-L-homocysteine (MNXM1102167; chebi:57856), C14H20N6O5S, charge 0, SMILES NC1=NC=NC2=C1N=CN2[C@@H]1O[C@H](CSCC[C@H]([NH3+])C(=O)[O-])[C@@H](O)[C@H]1O
- 7,8-dihydromethanopterin (MNXM3586; chebi:72788), C30H40N6O16P, charge -3, SMILES C[C@@H]1NC2=C(N=C1[C@@H](C)NC1=CC=C(C[C@H](O)[C@H](O)[C@H](O)CO[C@H]3O[C@H](COP(=O)([O-])O[C@@H](CCC(=O)[O-])C(=O)[O-])[C@@H](O)[C@H]3O)C=C1)C(=O)NC(N)=N2
- S-adenosyl-L-methionine (MNXM1363767; chebi:59789), C15H23N6O5S, charge 1, SMILES C[S+](CC[C@H]([NH3+])C(=O)[O-])C[C@H]1O[C@@H](N2C=NC3=C2N=CN=C3N)[C@H](O)[C@@H]1O
- demethylated 7,8-dihydromethanopterin (MNXM507636; seedM:cpd22810), C28H34N6O16P, charge -3, SMILES NC1=NC2=NC=C(CNC3=CC=C(C[C@H](O)[C@H](O)[C@H](O)CO[C@H]4O[C@H](COP(=O)([O-])O[C@@H](CCC(=O)[O-])C(=O)[O-])[C@@H](O)[C@H]4O)C=C3)N=C2C(=O)N1

The same reaction in each source database:
- ModelSEED: 2 S-Adenosyl-L-methionine + demethylated 7,8-dihydromethanopterin = 2 S-Adenosyl-homocysteine + 7,8-Dihydromethanopterin

Names: RXN-10028.c

Source identifiers: ModelSEED rxn20815
MetaNetX MNXR175742
